Transporter for organic acids

Organism: Bacillus subtilis 168
Source: SubtiWiki functional category

Parent categories: Cellular processes > Transporters > Transporters/ other

Genes and their functions:
- cimH (BSU_38770): citrate uptake
   product: transporter for citrate (proton symport)
   reaction: uptake of citrate (symport with protons) under conditions of glutamate deficiency [PMID 40490120, 11566984]
   localization: cell membrane (according to UniProt)
- citH (BSU_39060): citrate uptake
   product: secondary transporter of divalent metal ions/citrate complexes
   localization: cell membrane (according to Swiss-Prot)
- citM (BSU_07610): uptake of citrate and magnesium
   product: Mg2+-citrate transporter
   localization: cell membrane (according to Swiss-Prot)
- dctP (BSU_04470): uptake of succinate, fumurate, malate and oxaloacetate
   product: C4-dicarboxylate transport protein
   reaction: uptake of succinate, fumurate, malate and oxaloacetate via proton symport [PMID 20363944]; acts as co-sensor for dctS  [PMID 24375102]
   localization: cell membrane (according to Swiss-Prot)
- gabP (BSU_06310): utilization of gamma-amino butyric acid
   product: gamma-aminobutyrate permease
   reaction: uptake of gamma-amino butyrate [PMID 24142252]; minor transporter for proline (allows growth with proline in the absence of the major transporters putP and opuE) [PMID 24142252]
   localization: cell membrane (according to UniProt)
- hbuT (BSU_39000): 3-hydroxybutyrate utilization
   product: transporter for 3-hydroxybutyrate
   reaction: uptake of 3-hydroxybutyrate [PMID 26363016]
   localization: cell membrane (according to UniProt)
- lctP (BSU_03060): lactate excretion
   product: L-lactate permease
   localization: cell membrane (according to UniProt)
- lutP (BSU_34190): lactate uptake
   product: lactate permease
   reaction: lactate uptake [PMID 19201793]
   localization: membrane [PMID 18763711]
- maeN (BSU_31580): malate uptake
   product: Na+/malate symporter
   localization: cell membrane (according to UniProt)
- mleN (BSU_23560): malate uptake
   product: malate-H+/Na+-lactate antiporter
   reaction: uptake of D-asparagine [PMID 38193659]
   localization: membrane associated [PMID 18763711]
- pftA (BSU_28910): uptake of pyruvate
   product: pyruvate transporter
   reaction: uptake of pyruvate [PMID 28974613]
   localization: cell membrane [PMID 28974613]
- pftB (BSU_28900): uptake of pyruvate
   product: pyruvate transporter
   reaction: uptake of pyruvate [PMID 28974613]
   localization: cell membrane [PMID 28974613]
- ybaR (BSU_01580): uptake of fumarate
   product: fumarate:proton symporter
   localization: cell membrane (according to UniProt)
- yflS (BSU_07570): malate uptake
   product: malate transporter
   reaction: uptake of malate
   localization: cell membrane (according to UniProt); spore membrane [PMID 30602489]
- yoaB (BSU_18540): uptake of alpha-ketoglutarate
   product: 2-oxoglutarate permease (proton symporter)
   localization: membrane [PMID 18763711]
- yraO (BSU_26860): citrate uptake
   product: citrate uptake via proton symport
   localization: cell membrane (according to UniProt)
- yrhG (BSU_27200): unknown
   localization: cell membrane (according to UniProt)
